Text mining of the figure suggests these Homo sapiens genes: SLC7A11, GER, GPX4

Caption: Schematic: Propofol protects the myocardium from ischemia/reperfusion injury by influencing an AKT/p53 signaling pathway-mediated ferroptosis mechanism.
Paper: Propofol Protects Myocardium From Ischemia/Reperfusion Injury by Inhibiting Ferroptosis Through the AKT/p53 Signaling Pathway. Shengqiang Li, et al. Front Pharmacol. 2022;13:841410. PMC8966655, F6
Pathway figure: Propofol Protects Myocardium From Ischemia/Reperfusion Injury by Inhibiting Ferroptosis Through the AKT/p53 Signaling Pathway
